# 1a,11b-Dihydro-4,9-dimethylbenz[a]anthra[3,4-b]oxirene
KEGG compound C19489

Properties
- Formula: C20H16O
- Exact mass: 272.1201
- Mol weight: 272.34

Reactions
- 7,12-Dimethylbenz[a]anthracene + Oxygen + NADPH + H+ <=> 1a,11b-Dihydro-4,9-dimethylbenz[a]anthra[3,4-b]oxirene + H2O + NADP+ (R09416, EC 1.14.14.1)
- 1a,11b-Dihydro-4,9-dimethylbenz[a]anthra[3,4-b]oxirene + H2O <=> trans-3,4-Dihydro-3,4-dihydroxy-7,12-dimethylbenz[a]anthracene (R09417, EC 3.3.2.9)

Pathways
- Metabolism of xenobiotics by cytochrome P450 (map00980)
- Chemical carcinogenesis - DNA adducts (map05204)

Cross-references
- PubChem: 124490161
- ChEBI: 82517
